Published model iAN840m: Reactions with no subsystem (part 1 of 2)
Organism: an organism that the file does not name
315 reactions and 232 genes.

1. butyraldehyde:NAD+ oxidoreductase (CoA acetylating)
   Butanal_C4H8O + CoA + NAD+ → Butanoyl CoA + H_H + Nicotinamide adenine dinucleotide reduced  (cytosol)
   Genes: adhE

2. acetyl CoA carboxylate, reversible reaction
   Acetyl CoA + ATP_C10H12N5O13P3 + Bicarbonate_CHO3 ⇌ ADP_C10H12N5O10P2 + H_H + Malonyl CoA + Phosphate_HO4P  (cytosol)
   Genes: accA and accB and accC2 and accD

3. ATP:pantothenate 4' phosphotransferase
   ATP_C10H12N5O13P3 + Pantetheine_C11H22N2O4S ⇌ ADP_C10H12N5O10P2 + H_H + Pantetheine 4 phosphate  (cytosol)
   Genes: coaA

4. ATP:pantothenate 4' phosphotransferase
   ATP_C10H12N5O13P3 + N Pantothenoylcysteine ⇌ N R 4 Phosphopantothenoyl L cysteine + ADP_C10H12N5O10P2 + H_H  (cytosol)
   Genes: coaA

5. dethiobiotin_synthase
   ATP_C10H12N5O13P3 + CO2_CO2 + 7 8 Diaminononanoate ⇌ ADP_C10H12N5O10P2 + Dethiobiotin_C10H17N2O3 + 3 H_H + Phosphate_HO4P  (cytosol)
   Genes: bioD or bioD2

6. ATP:1,2 diacylglycerol 3 phosphotransferase
   ADP_C10H12N5O10P2 + H_H + 1 2 Diacyl sn glycerol 3 phosphate phosphatidate ⇌ 1 2 Diacyl sn glycerol + ATP_C10H12N5O13P3  (cytosol)
   Genes: dgkA

7. acyl [acyl carrier protein] synthetase (n C12:0)
   acyl carrier protein + ATP_C10H12N5O13P3 + Dodecanoic acid → AMP_C10H12N5O7P + Dodecanoyl ACP n C120ACP + Diphosphate_HO7P2  (cytosol)
   Genes: aas

8. beta_oxidation
   3 2 Hydroxyphenyl propanoate + ATP_C10H12N5O13P3 + CoA + FAD + 2 H2O_H2O + NAD+ ⇌ Acetyl CoA + AMP_C10H12N5O7P + FADH2 + 2 H_H + Nicotinamide adenine dinucleotide reduced + Diphosphate_HO7P2 + Salicylic acid  (cytosol)

9. Acetyl CoA:carbon dioxide ligase
   Carboxybiotin carboxyl carrier protein + Acetyl CoA → Biotin carboxyl carrier protein + Malonyl CoA  (cytosol)
   Genes: accA

10. biotin_carboxylase
   Biotin carboxyl carrier protein + ATP_C10H12N5O13P3 + CO2_CO2 → Carboxybiotin carboxyl carrier protein + ADP_C10H12N5O10P2 + Phosphate_HO4P  (cytosol)
   Genes: accC2

11. Tetrahydrofolate:L glutamate gamma ligase (ADP forming)
   ATP_C10H12N5O13P3 + L Glutamate + 5 6 7 8 Tetrahydrofolate ⇌ ADP_C10H12N5O10P2 + H_H + Phosphate_HO4P + THF L glutamate  (cytosol)
   Genes: folC

12. nucleoside diphosphate kinase (ATP:dIDP)
   ATP_C10H12N5O13P3 + 2 Deoxyinosine 5 diphosphate ⇌ ADP_C10H12N5O10P2 + 2 Deoxyinosine 5 triphosphate  (cytosol)
   Genes: ndk

13. nucleoside diphosphate kinase (ATP:IDP)
   ATP_C10H12N5O13P3 + IDP_C10H11N4O11P2 ⇌ ADP_C10H12N5O10P2 + ITP_C10H11N4O14P3  (cytosol)
   Genes: ndk

14. ATP:L Xylulose 1 phosphotransferase
   ATP_C10H12N5O13P3 + L Xylulose ⇌ ADP_C10H12N5O10P2 + L Xylulose 1 phosphate  (cytosol)
   Genes: rhaB

15. ATP:L xylulose 5 phosphotransferase
   ATP_C10H12N5O13P3 + L Xylulose ⇌ ADP_C10H12N5O10P2 + L Xylulose 5 phosphate  (cytosol)
   Genes: sgbK

16. Itaconate:CoA ligase (ADP forming)
   ATP_C10H12N5O13P3 + CoA + Itaconate_C5H4O4 ⇌ ADP_C10H12N5O10P2 + Itaconyl CoA + Phosphate_HO4P  (cytosol)
   Genes: sucC

17. thiamine phosphate kinase
   ATP_C10H12N5O13P3 + Thiamin monophosphate ⇌ ADP_C10H12N5O10P2 + Thiamine diphosphate  (cytosol)
   Genes: thiL

18. ATP:glycerone_phosphotransferase
   ADP_C10H12N5O10P2 + Dihydroxyacetone phosphate + H_H ⇌ ATP_C10H12N5O13P3 + Dihydroxyacetone_C3H6O3  (cytosol)
   Genes: dAK12

19. acyl [acyl carrier protein] synthetase (n C17:1)
   acyl carrier protein + ATP_C10H12N5O13P3 + Heptadecanoic acid cyclopentane → AMP_C10H12N5O7P + Heptaadecenoyl ACP n C17:1ACP + Diphosphate_HO7P2  (cytosol)
   Genes: aas

20. Biomass composition of organism
   0.05 5 Methyltetrahydrofolate + 5e-05 Acetyl CoA + 0.931 L Alanine + 0.001 AMP_C10H12N5O7P + 0.25 L Arginine + 0.26 L Asparagine + 0.32 L Aspartate + 45.732 ATP_C10H12N5O13P3 + 0.0028 Cardiolipin_C73H136O17P2 + 6e-06 CoA + 0.126 CTP_C9H12N3O14P3 + 0.073 L Cysteine + 0.0247 dATP_C10H12N5O12P3 + 0.0254 dCTP_C9H12N3O13P3 + 0.0254 dGTP_C10H12N5O13P3 + 0.0247 dTTP_C10H13N2O14P3 + 1e-05 FAD + 0.27 L Glutamine + 0.31 L Glutamate + 0.91 Glycine_C2H5NO2 + 0.154 glycogen_C6H10O5 + 0.203 GTP_C10H12N5O14P3 + 45.561 H2O_H2O + 0.12 L Histidine + 0.39 L Isoleucine + 0.69 L Leucine + 0.00243 lipopolysaccharide Yersinia pestis mammal + 0.00026 lipopolysaccharide Yersinia pestis flea b + 0.0021 lipopolysaccharide Yersinia pestis flea c + 0.0016 lipopolysaccharide Yersinia pestis flea d + 0.25 L Lysine + 0.14 L Methionine + 0.00215 NAD+ + 5e-05 Nicotinamide adenine dinucleotide reduced + 0.00013 NADP+ + 0.0004 Nicotinamide adenine dinucleotide phosphate reduced + 0.0617 Phosphatidylethanolamine_C37H72NO8P + 0.00311 Phosphatidylglycerol_C38H72O10P + 0.19 L Phenylalanine + 0.32 L Proline + 0.035 Putrescine_C4H14N2 + 0.52 L Serine + 0.007 Spermidine_C7H22N3 + 3e-06 Succinyl CoA + 0.38 L Threonine + 0.053 L Tryptophan + 0.13 L Tyrosine + 0.003 UDPglucose_C15H22N2O17P2 + 0.136 UTP_C9H11N2O15P3 + 0.5 L Valine → 45.561 ADP_C10H12N5O10P2 + 45.56 H_H + 45.563 Phosphate_HO4P + 0.7302 Diphosphate_HO7P2  (cytosol)

21. Phosphoric monoester hydrolases
   N Acetyl D mannosamine + 2 H_H + Phosphate_HO4P ⇌ N Acetyl D mannosamine 6 phosphate + H2O_H2O  (cytosol)
   Genes: YP2373 or aceK

22. N acetylmannosamine 6 phoshpate epimerase
   N Acetyl D mannosamine 6 phosphate → N Acetyl D glucosamine 6 phosphate  (cytosol)
   Genes: nanE

23. N Acetyl D glucosamine 6 phosphate 2 epimerase
   N Acetylmannosamine 6 phosphate ⇌ N Acetyl D glucosamine 6 phosphate  (cytosol)
   Genes: nanE

24. haloacid dehalogenase like hydrolase
   H2O_H2O + Thiamin monophosphate → H_H + Phosphate_HO4P + Thiamin_C12H17N4OS  (cytosol)
   Genes: YP2373 or aceK

25. Biotin:apo [carboxylase] ligase (AMP forming)
   ATP_C10H12N5O13P3 + Biotin_C10H15N2O3S + 2 H_H → Biotinyl 5 AMP + Diphosphate_HO7P2  (cytosol)
   Genes: birA

26. Biotinyl 5' AMP:apo [carboxylase] ligase (AMP forming)
   Biotinyl 5 AMP + Protein C4H6N2O3R2 C2H2NOR n → Biotin carboxyl carrier protein + AMP_C10H12N5O7P  (cytosol)
   Genes: birA

27. 1 (5' Phosphoribosyl) 5 amino 4 imidazolecarboxamide:pyrophosphate phosphoribosyltransferase
   5 Amino 1 5 Phospho D ribosyl imidazole 4 carboxamide + Diphosphate_HO7P2 ⇌ 5 Amino 4 imidazolecarboxyamide + 5 Phospho alpha D ribose 1 diphosphate  (cytosol)
   Genes: apt1 or apt2

28. CDP Diacylglycerol synthetase
   CTP_C9H12N3O14P3 + 2 H_H + 1 2 Diacyl sn glycerol 3 phosphate phosphatidate ⇌ CDP diacylglycerol + Diphosphate_HO7P2  (cytosol)
   Genes: cdsA or cdsA1

29. CDP Diacylglycerol pyrophostatase
   CDP diacylglycerol + H2O_H2O → CMP_C9H12N3O8P + 3 H_H + 1 2 Diacyl sn glycerol 3 phosphate phosphatidate  (cytosol)
   Genes: cdh

30. cardiolipin_synthase
   CDP diacylglycerol + Phosphatidylglycerol_C38H72O10P ⇌ Cardiolipin_C73H136O17P2 + CMP_C9H12N3O8P + 2 H_H  (cytosol)
   Genes: cls

31. Cardiolipin_synthesis
   2 Phosphatidylglycerol_C38H72O10P ⇌ Cardiolipin_C73H136O17P2 + Glycerol_C3H8O3  (cytosol)
   Genes: cls

32. Galactosylglycerol_galactohydrolase
   Galactosylglycerol_C9H18O8 + H2O_H2O ⇌ D Galactose + Glycerol_C3H8O3  (cytosol)
   Genes: galA

33. Epimelibiose_galactohydrolase
   Epimelibiose_C12H22O11 + H2O_H2O ⇌ D Galactose + D Mannose  (cytosol)
   Genes: galA

34. Melibiitol_galactohydrolase
   H2O_H2O + Melibiitol_C12H24O11 ⇌ D Galactose + D Sorbitol  (cytosol)
   Genes: galA

35. 1 alpha D Galactosyl myo inositol galactohydrolase
   Galactinol_C12H22O11 + H2O_H2O ⇌ D Galactose + myo Inositol  (cytosol)
   Genes: galA

36. D Glucitol:NAD+ 2 oxidoreductase
   NAD+ + D Sorbitol ⇌ D Fructose + H_H + Nicotinamide adenine dinucleotide reduced  (cytosol)
   Genes: gutB

37. xylose_isomerase
   D Fructose ⇌ D Glucose  (cytosol)
   Genes: xylA

38. 3 Ketolactose galactohydrolase
   3 Ketolactose + H2O_H2O ⇌ 3 Keto beta D galactose + D Glucose  (cytosol)
   Genes: bgaB or lacZ

39. glucokinase (D glucose:ATP)
   ATP_C10H12N5O13P3 + D Glucose → ADP_C10H12N5O10P2 + D Glucose 6 phosphate + H_H  (cytosol)
   Genes: glk

40. ATP:cob(I)yrinic acid a,c diamide Cobeta adenosyltransferase
   ATP_C10H12N5O13P3 + Cob I yrinate diamide + 2 H_H → Adenosyl cobyrinate diamide + Inorganic triphosphate  (cytosol)
   Genes: btuR

41. 5 Methylcytosine aminohydrolase
   5 Methylcytosine + H2O_H2O + H_H → Ammonium_H4N + Thymine_C5H6N2O2  (cytosol)
   Genes: codA

42. Pyridoxamine:oxygen oxidoreductase (deaminating)
   H2O_H2O + O2_O2 + Pyridoxamine_C8H13N2O2 ⇌ Hydrogen peroxide + Ammonium_H4N + Pyridoxal_C8H9NO3  (cytosol)
   Genes: pdxH

43. ornithine_cyclase
   Ornithine_C5H13N2O2 ⇌ Ammonium_H4N + L Proline  (cytosol)
   Genes: YP3998

44. Pyridoxine:oxygen oxidoreductase (deaminating)
   O2_O2 + Pyridoxine_C8H11NO3 ⇌ Hydrogen peroxide + Pyridoxal_C8H9NO3  (cytosol)
   Genes: pdxH

45. ATP:adenylylsulfate 3' phosphotransferase
   Adenylylselenate_C10H13N5O10PSe + ATP_C10H12N5O13P3 + H_H → 3 Phosphoadenylylselenate + ADP_C10H12N5O10P2  (cytosol)
   Genes: cysC

46. ATP:sulfate_adenylyltransferase
   ATP_C10H12N5O13P3 + H_H + Selenic acid ⇌ Adenylylselenate_C10H13N5O10PSe + Diphosphate_HO7P2  (cytosol)
   Genes: cysN

47. CTP:D glucose 1 phosphate cytidylyltransferase
   CTP_C9H12N3O14P3 + D Glucose 1 phosphate ⇌ CDP glucose + Diphosphate_HO7P2  (cytosol)
   Genes: ddhA

48. CDPglucose 4,6 hydro lyase
   CDP glucose → CDP 4 dehydro 6 deoxy D glucose + H2O_H2O  (cytosol)
   Genes: wcaG1

49. Paratose_synthase
   CDP 4 dehydro 6 deoxy D glucose + H_H + Nicotinamide adenine dinucleotide reduced → CDP paratose + H2O_H2O + NAD+  (cytosol)
   Genes: gapfilled

50. Lipopolysaccharide synthesis (Yersinia Pseudotuberculosis)
   5 ADP L glycero D manno heptose + 3 CDP paratose + 3 GDP L fucose + 6 GDP D mannose + KDO lipid IV A + 3 UDP N acetyl D glucosamine → 5 ADP_C10H12N5O10P2 + 3 CDP_C9H12N3O11P2 + 9 GDP_C10H12N5O11P2 + 20 H_H + lipopolysaccharide Yersinia pseudotuberculosis + 3 UDP_C9H11N2O12P2  (cytosol)
   Genes: kdtX and rfaC and rfaF and rfaQ

51. pyruvate_kinase
   CDP_C9H12N3O11P2 + H_H + Phosphoenolpyruvate_C3H2O6P → CTP_C9H12N3O14P3 + Pyruvate_C3H3O3  (cytosol)
   Genes: pykA or pykF

52. CTP_deaminase
   CTP_C9H12N3O14P3 + H2O_H2O + H_H → Ammonium_H4N + UTP_C9H11N2O15P3  (cytosol)
   Genes: dcd

53. 4 Hydroxy 2 oxoglutarate glyoxylate lyase
   4 Hydroxy 2 oxoglutarate ⇌ Glyoxylate_C2H1O3 + Pyruvate_C3H3O3  (cytosol)
   Genes: eda

54. Methylmalonyl CoA transcarboxylase
   S Methylmalonyl CoA + Pyruvate_C3H3O3 → Oxaloacetate_C4H2O5 + Propanoyl CoA  (cytosol)
   Genes: gapfilled

55. propanoyl CoA ACP transacylase
   acyl carrier protein + Propanoyl CoA ⇌ CoA + Propanoyl ACP  (cytosol)
   Genes: gapfilled

56. Fatty acid biosynthesis (n C17:1)
   18 H_H + 7 Malonyl acyl carrier protein + 13 Nicotinamide adenine dinucleotide phosphate reduced + Propanoyl ACP → 7 acyl carrier protein + 7 CO2_CO2 + 6 H2O_H2O + Heptaadecenoyl ACP n C17:1ACP + 13 NADP+  (cytosol)
   Genes: gapfilled

57. acyl [acyl carrier protein] synthetase (n C18:0)
   acyl carrier protein + ATP_C10H12N5O13P3 + octadecanoate n C180 → AMP_C10H12N5O7P + Octadecanoyl ACP n C18:0ACP + Diphosphate_HO7P2  (cytosol)
   Genes: aas

58. Phosphatidic acid synthase
   0.012 Dodecanoyl ACP n C120ACP + Glycerol 3 phosphate + 0.666 cis hexadec 9 enoyl acyl carrier protein n C161 + 0.416 Heptaadecenoyl ACP n C17:1ACP + 0.054 Myristoyl ACP n C140ACP + 0.246 cis octadec 11 enoyl acyl carrier protein n C181 + 0.022 Octadecanoyl ACP n C18:0ACP + 0.584 Palmitoyl ACP n C160ACP → 2 acyl carrier protein + 1 2 Diacyl sn glycerol 3 phosphate phosphatidate  (cytosol)
   Genes: gapfilled

59. acyl [acyl carrier protein] synthetase (n C14OH)
   3 hydroxy tetradecaoic acid + acyl carrier protein + ATP_C10H12N5O13P3 → R 3 Hydroxytetradecanoyl acyl carrier protein + AMP_C10H12N5O7P + Diphosphate_HO7P2  (cytosol)
   Genes: aas

60. Nicotinate D ribonucleotide:pyrophosphate phosphoribosyltransferase
   Nicotinate D ribonucleotide + Diphosphate_HO7P2 → H_H + Nicotinate_C6H4NO2 + 5 Phospho alpha D ribose 1 diphosphate  (cytosol)
   Genes: pncB

61. D arabinitol:NAD 4 oxidoreductase
   H_H + Nicotinamide adenine dinucleotide reduced + D Xylulose ⇌ D Arabitol + NAD+  (cytosol)
   Genes: dalD

62. dTTP:alpha D glucose 1 phosphate thymidylyltransferase
   dTTP_C10H13N2O14P3 + D Glucose 1 phosphate + H_H → dTDPglucose_C16H24N2O16P2 + Diphosphate_HO7P2  (cytosol)
   Genes: ddhA

63. Guanosine 3',5' bis(diphosphate) 3' pyrophosphohydrolase
   GDP_C10H12N5O11P2 + Diphosphate_HO7P2 ⇌ Guanosine 3 5 bis diphosphate + H2O_H2O  (cytosol)
   Genes: spoT

64. Guanosine 3' diphosphate 5' triphosphate 5' phosphohydrolase
   Guanosine 5 triphosphate 3 diphosphate + H2O_H2O ⇌ Guanosine 3 5 bis diphosphate + Phosphate_HO4P  (cytosol)
   Genes: gppA or ppx

65. N Ribosylnicotinamide:orthophosphate ribosyltransferase
   Phosphate_HO4P + N Ribosylnicotinamide ⇌ 2 H_H + Nicotinamide_C6H6N2O + alpha D Ribose 1 phosphate  (cytosol)
   Genes: deoD

66. Nicotinate D ribonucleoside:orthophosphate ribosyltransferase
   H_H + Phosphate_HO4P + Nicotinate D ribonucleoside ⇌ Nicotinate_C6H4NO2 + alpha D Ribose 1 phosphate  (cytosol)
   Genes: deoD

67. (S) 3 Hydroxybutanoyl CoA:NAD+ oxidoreductase
   S 3 Hydroxybutanoyl CoA + NAD+ ⇌ Acetoacetyl CoA + H_H + Nicotinamide adenine dinucleotide reduced  (cytosol)
   Genes: fadB or fadJ

68. HMG CoA synthase
   Acetoacetyl CoA + Acetyl CoA + H2O_H2O ⇌ CoA + Hydroxymethylglutaryl CoA  (cytosol)
   Genes: pksG

69. (2S,3S) 3 hydroxy 2 methylbutanoyl CoA:NAD+ oxidoreductase
   S 3 Hydroxy 2 methylbutyryl CoA + NAD+ ⇌ 2 Methyl 3 acetoacetyl CoA + H_H + Nicotinamide adenine dinucleotide reduced  (cytosol)
   Genes: fadB or fadJ

70. Propanoyl CoA:acetyl CoA C acyltransferase
   2 Methyl 3 acetoacetyl CoA + CoA ⇌ Acetyl CoA + Propanoyl CoA  (cytosol)
   Genes: fadA or fadI

71. Acetyl CoA:N6 hydroxy L lysine 6 acetyltransferase
   N6 Hydroxy L lysine + Acetyl CoA → N6 Acetyl N6 hydroxy L lysine + CoA  (cytosol)
   Genes: iucB

72. citrate:N6 acetyl N6 hydroxy L lysine ligase (ADP forming)
   2 N6 Acetyl N6 hydroxy L lysine + 4 ATP_C10H12N5O13P3 + Citrate_C6H5O7 + 2 H2O_H2O → Aerobactin_C22H33N4O13 + 4 ADP_C10H12N5O10P2 + 8 H_H + 4 Phosphate_HO4P  (cytosol)
   Genes: iucC

73. (S) 3 Hydroxyisobutyryl CoA hydro lyase
   H2O_H2O + 2 H_H + Methylacrylyl CoA ⇌ S 3 Hydroxyisobutyryl CoA  (cytosol)
   Genes: fadB or fadJ

74. 3 Hydroxyisopentyl CoA hydro lyase
   3 Methylcrotonoyl CoA + H2O_H2O + 2 H_H ⇌ 3 Hydroxyisovaleryl CoA  (cytosol)
   Genes: fadB or fadJ

75. Dihydrofolate:NAD+_oxidoreductase
   7 8 Dihydrofolate + NAD+ ⇌ Folic acid + H_H + Nicotinamide adenine dinucleotide reduced  (cytosol)
   Genes: folA

76. 5,6,7,8 Tetrahydrofolate:NAD+ oxidoreductase
   Folic acid + 4 Nicotinamide adenine dinucleotide reduced → 4 NAD+ + 5 6 7 8 Tetrahydrofolate  (cytosol)
   Genes: folA

77. 10 Formyltetrahydrofolate:L methionyl tRNA N formyltransferase
   10 Formyltetrahydrofolate + L Methionyl tRNA Met C20H30N6O11PSR C5H8O6PR n ⇌ N Formylmethionyl tRNA C16H26NO12PSR2 C5H8O6PR n + 5 6 7 8 Tetrahydrofolate  (cytosol)
   Genes: fmt

78. 5,6,7,8 Tetrahydrofolate:NADP+ oxidoreductase
   Folic acid + 4 Nicotinamide adenine dinucleotide phosphate reduced → 4 NADP+ + 5 6 7 8 Tetrahydrofolate  (cytosol)
   Genes: folA

79. Dihydrofolate:NADP+_oxidoreductase
   7 8 Dihydrofolate + NADP+ ⇌ Folic acid + H_H + Nicotinamide adenine dinucleotide phosphate reduced  (cytosol)
   Genes: folA

80. L 3 Amino isobutanoate:2 oxoglutarate aminotransferase
   L Glutamate + S Methylmalonate semialdehyde ⇌ L 3 Amino isobutanoate + 2 Oxoglutarate + H_H  (cytosol)
   Genes: goaG

81. L Cysteine:2 oxoglutarate aminotransferase
   L Glutamate + 3 Mercaptopyruvate ⇌ 2 Oxoglutarate + L Cysteine  (cytosol)
   Genes: aspC

82. L Cysteate:2 oxoglutarate aminotransferase
   2 Oxoglutarate + 3 Sulfoalanine ⇌ L Glutamate + 3 Sulfopyruvate  (cytosol)
   Genes: aspC

83. L Cysteate:2 oxoglutarate aminotransferase
   2 Oxoglutarate + 3 Sulfinoalanine ⇌ L Glutamate + 3 Sulfinopyruvate  (cytosol)
   Genes: aspC

84. 3 Aminopropanoate:2 oxoglutarate aminotransferase
   2 Oxoglutarate + beta Alanine ⇌ L Glutamate + 3 Oxopropanoate  (cytosol)
   Genes: goaG

85. L Glutamate 5 semialdehyde:NAD+ oxidoreductase
   L Glutamate 5 semialdehyde + H2O_H2O + NAD+ ⇌ L Glutamate + H_H + Nicotinamide adenine dinucleotide reduced  (cytosol)
   Genes: putA

86. glycerol 3 phosphate dehydrogenase (NAD)
   Dihydroxyacetone phosphate + H_H + Nicotinamide adenine dinucleotide reduced → Glycerol 3 phosphate + NAD+  (cytosol)
   Genes: gpsA

87. Phosphatidylglycerol_synthase
   CDP diacylglycerol + Glycerol 3 phosphate ⇌ CMP_C9H12N3O8P + 2 H_H + Phosphatidylglycerophosphate_C38H71O13P2  (cytosol)
   Genes: pgsA2

88. phosphatidylserine_synthase
   CDP diacylglycerol + L Serine ⇌ CMP_C9H12N3O8P + 2 H_H + Phosphatidylserine_C38H71NO10P  (cytosol)
   Genes: pssA

89. coproporphyrinogen III:S adenosyl L methionine oxidoreductase(decarboxylating)
   2 S Adenosyl L methionine + Coproporphyrinogen III + 2 H_H → 2 CO2_CO2 + 2 5 Deoxyadenosine + 2 L Methionine + Protoporphyrinogen IX  (cytosol)
   Genes: hemN1 or hemN2

90. formate NAD oxidoreductase
   Formate_CH1O2 + NAD+ ⇌ CO2_CO2 + Nicotinamide adenine dinucleotide reduced  (cytosol)
   Genes: fdhF

91. hydroxypyrvate_carboyxlase
   CO2_CO2 + Hydroxypyruvate_C3H3O4 ⇌ Dihydroxyfumarate_C4H2O6 + H_H  (cytosol)

92. dihydroxyfumarate_isomerase
   Dihydroxyfumarate_C4H2O6 ⇌ oxaloglycolate_C4H2O6  (cytosol)

93. tartrate_dehydrogenase
   NAD+ + L tartrate ⇌ H_H + Nicotinamide adenine dinucleotide reduced + oxaloglycolate_C4H2O6  (cytosol)
   Genes: leuB1

94. 4 hydroxyphenylacetate,NADH:oxygen oxidoreductase (3 hydroxylating)
   4 Hydroxyphenylacetate + H_H + Nicotinamide adenine dinucleotide reduced + O2_O2 ⇌ 3 4 Dihydroxyphenyl acetate + H2O_H2O + NAD+  (cytosol)
   Genes: hpaB

95. 3 hydroxyphenylacetate,NADH:oxygen oxidoreductase (3 hydroxylating)
   3 Hydroxyphenylacetate + H_H + Nicotinamide adenine dinucleotide reduced + O2_O2 ⇌ 3 4 Dihydroxyphenyl acetate + H2O_H2O + NAD+  (cytosol)
   Genes: hpaB

96. 3,4 Dihydroxyphenylacetate:oxygen 2,3 oxidoreductase (decyclizing)
   3 4 Dihydroxyphenyl acetate + O2_O2 → H_H + 2 Hydroxy 5 carboxymethylmuconate semialdehyde  (cytosol)
   Genes: hpaD

97. 4,5 Dihydro 4 oxo 5 imidazolepropanoate hydro lyase
   H2O_H2O + H_H + Urocanate_C6H5N2O2 → 4 Imidazolone 5 propanoate  (cytosol)
   Genes: hutU

98. imidazolonepropionase
   4 Imidazolone 5 propanoate + H2O_H2O → N Formimino L glutamate  (cytosol)
   Genes: hutI

99. N Formimino L glutamate formiminohydrolase
   N Formimino L glutamate + H2O_H2O → Formamide_CH4NO + L Glutamate + H_H  (cytosol)
   Genes: hutG

100. L lysine,NADPH:oxygen oxidoreductase (6 hydroxylating)
   H_H + L Lysine + Nicotinamide adenine dinucleotide phosphate reduced + O2_O2 → N6 Hydroxy L lysine + H2O_H2O + NADP+  (cytosol)
   Genes: iucD

101. 3 Dehydroshikimate hydro lyase
   3 Dehydroshikimate ⇌ 3 4 Dihydroxybenzoate + H2O_H2O  (cytosol)
   Genes: aroQ

102. Choline:(acceptor) 1 oxidoreductase
   Betaine aldehyde + FAD + H2O_H2O → FADH2 + Glycine betaine + H_H  (cytosol)
   Genes: betA

103. acetohydroxy acid isomeroreductase
   S 2 Acetolactate + H_H + Nicotinamide adenine dinucleotide phosphate reduced → R 2 3 Dihydroxy 3 methylbutanoate + NADP+  (cytosol)
   Genes: ilvC Closed in the default model.

104. ketol acid reductoisomerase (2 Aceto 2 hydroxybutanoate)
   S 2 Aceto 2 hydroxybutanoate + H_H + Nicotinamide adenine dinucleotide phosphate reduced → R 2 3 Dihydroxy 3 methylpentanoate + NADP+  (cytosol)
   Genes: ilvC Closed in the default model.

105. 2 deoxy D gluconate 3 dehydrogenase
   2 5 Diketo 3 deoxy D gluconate + NAD+ ⇌ 2 Dehydro 3 deoxy D gluconate + H_H + Nicotinamide adenine dinucleotide reduced  (cytosol)
   Genes: kduD or kduD2

106. 3 hydroxy tetradecaoic acid synthesis
   H2O_H2O + tetradecanoate n C140 ⇌ 3 hydroxy tetradecaoic acid + H_H  (cytosol)
   Genes: gapfilled

107. Fatty acid biosynthesis (n C18:0)
   Acetoacetyl ACP + 23 H_H + 7 Malonyl acyl carrier protein + 16 Nicotinamide adenine dinucleotide phosphate reduced → 7 acyl carrier protein + 7 CO2_CO2 + 8 H2O_H2O + 16 NADP+ + Octadecanoyl ACP n C18:0ACP  (cytosol)
   Genes: gapfilled

108. [Acyl carrier protein] 4' pantetheine phosphohydrolase
   acyl carrier protein + H2O_H2O → apoprotein acyl carrier protein RHO + Pantetheine 4 phosphate  (cytosol)
   Genes: YP0738

109. Galactan_galactohydrolase
   0.02 Galactan_C300H502O275 + H2O_H2O → D Galactose  (cytosol)
   Genes: bgaB or lacZ

110. beta D Galactosyl 1,4 beta D glucosylceramide galactohydrolase
   H2O_H2O + Lactosyl N acylsphingosine → beta D Galactose + Glucosylceramide_C40H76NO8  (cytosol)
   Genes: bgaB or lacZ

111. Salicin 6 phosphate glucohydrolase
   H2O_H2O + Salicin 6 phosphate → D Glucose 6 phosphate + Salicyl alcohol  (cytosol)
   Genes: bglA

112. (R) pantetheine amidohydrolase
   Mercaptamine_C2H8NS + R Pantothenate ⇌ H2O_H2O + Pantetheine_C11H22N2O4S  (cytosol)
   Genes: cobB

113. 2',3' Cyclic AMP 3' nucleotidohydrolase
   2 3 Cyclic AMP + H2O_H2O → 3 AMP + H_H  (cytosol)
   Genes: cpdB

114. L Allothreonine acetaldehyde lyase
   L Allothreonine + H_H ⇌ Acetaldehyde_C2H4O + Glycine_C2H5NO2  (cytosol)
   Genes: ltaA

115. alcohol dehydrogenase (ethanol)
   Ethanol_C2H6O + NAD+ ⇌ Acetaldehyde_C2H4O + H_H + Nicotinamide adenine dinucleotide reduced  (cytosol)
   Genes: adhC or adhE

116. S ribosylhomocysteine cleavage enzyme
   2 H_H + S Ribosyl L homocysteine → L Homocysteine + D Ribose  (cytosol)
   Genes: luxS

117. 5 Methyltetrahydropteroyltri L glutamate:L homocysteine S methyltransferase
   5 Methyltetrahydropteroyltri L glutamate + L Homocysteine → L Methionine + Tetrahydropteroyltri L glutamate  (cytosol)
   Genes: metE

118. O Succinyl L homoserine succinate lyase (adding cysteine)
   Dimethyl sulfide + 3 H_H + O Succinyl L homoserine → 2 methane_CH4 + L Homocysteine + Succinate_C4H4O4  (cytosol)
   Genes: metC1 Closed in the default model.

119. O acetyl L homoserine succinate lyase (adding cysteine)
   O Acetyl L homoserine + Dimethyl sulfide + 3 H_H → Acetate_C2H3O2 + 2 methane_CH4 + L Homocysteine  (cytosol)
   Genes: metC1 Closed in the default model.

120. O3 Acetyl L serine acetate lyase (adding hydrogen sulfide)
   O Acetyl L serine + Selenide_HSe ⇌ Acetate_C2H3O2 + Selenocysteine_C3H7NO2Se  (cytosol)
   Genes: cysK1 or cysK2 or cysM or cysM2

121. O Acetylhomoserine succinate lyase (adding cysteine)
   O Acetyl L homoserine + Selenocysteine_C3H7NO2Se → Acetate_C2H3O2 + H_H + Selenocystathionine_C7H14N2O4Se  (cytosol)
   Genes: metC1 Closed in the default model.

122. 2 dehydro D gluconate dehydration
   2 Dehydro D gluconate + H_H ⇌ 2 Dehydro D glucono 1 5 lactone + H2O_H2O  (cytosol)

123. 2',3' Cyclic AMP 3' nucleotidohydrolase
   2 3 Cyclic CMP + H2O_H2O → 3 GMP + H_H  (cytosol)
   Genes: cpdB

124. dopaquinone_oxidation
   Dopaquinone_C9H9NO4 + H_H + NAD+ → Leucodopachrome_C9H9NO4 + Nicotinamide adenine dinucleotide reduced  (cytosol)

125. dopaquinone_oxidation
   Dopaquinone_C9H9NO4 + Leucodopachrome_C9H9NO4 → 3 Hydroxy L tyrosine + L Dopachrome;  (cytosol)

126. 3 Hydroxy L tyrosine carboxy lyase
   3 Hydroxy L tyrosine + H_H → CO2_CO2 + Dopamine_C8H12NO2  (cytosol)
   Genes: dcd1

127. L Dopachrome:oxygen oxidoreductase
   L Dopachrome; → CO2_CO2 + 5 6 Dihydroxyindole  (cytosol)
   Genes: mhpD2 or ysuJ

128. Carboxy_lyases
   Leucodopachrome_C9H9NO4 → CO2_CO2 + 5 6 Dihydroxyindole + 2 H_H  (cytosol)
   Genes: mhpD2 or ysuJ

129. nicotinate nucleotide adenylyltransferase
   ATP_C10H12N5O13P3 + H_H + Nicotinate D ribonucleotide → Deamino NAD + Diphosphate_HO7P2  (cytosol)
   Genes: nadD or nadR

130. NAD+ synthase (glutamine hydrolysing)
   ATP_C10H12N5O13P3 + Deamino NAD + L Glutamine + H2O_H2O → AMP_C10H12N5O7P + L Glutamate + H_H + NAD+ + Diphosphate_HO7P2  (cytosol)
   Genes: nadE

131. NADH:ubiquinone_oxidoreductase
   Coenzyme Q + H_H + Nicotinamide adenine dinucleotide reduced ⇌ Ubiquinol_C49H76O4 + NAD+  (cytosol)
   Genes: nuoA and nuoB and nuoD and nuoE and nuoF and nuoG and nuoH and nuoI and nuoJ and nuoK and nuoL and nuoM and nuoN

132. Nalpha (beta alanyl) L histidine hydrolase
   Carnosine_C9H13N4O3 + H2O_H2O + H_H → beta Alanine + L Histidine  (cytosol)
   Genes: pepD1

133. L Histidine ammonia lyase
   L Histidine → Ammonium_H4N + Urocanate_C6H5N2O2  (cytosol)
   Genes: hutH

134. alanylglycine_dissociation
   R S Alanylglycine + 2 H_H → R S Alanine + Glycine_C2H5NO2  (cytosol)
   Genes: pepN

135. Sarcosine:oxygen oxidoreductase (demethylating)
   H2O_H2O + O2_O2 + Sarcosine_C3H7NO2 ⇌ formaldehyde_CH2O + Glycine_C2H5NO2 + Hydrogen peroxide  (cytosol)
   Genes: solA

136. L Arogenate hydro lyase (decarboxylating)
   L Arogenate + H_H → CO2_CO2 + H2O_H2O + L Phenylalanine  (cytosol)
   Genes: pheA Closed in the default model.

137. 2',3' Cyclic UMP 3' nucleotidohydrolase
   2 3 Cyclic UMP + H2O_H2O → 3 UMP + H_H  (cytosol)
   Genes: cpdB

138. Lysophospholipase L (acyl transfer to phosphatidylglycerol)
   2 Acyl sn glycero 3 phosphoethanolamine + H_H + Phosphatidylglycerol_C38H72O10P → acyl phosphatidylglycerol + sn Glycero 3 phosphoethanolamine  (cytosol)
   Genes: pldB2 or tesA

139. Lysophospholipase L (acyl transfer to phosphatidylglycerol)
   2 Acyl sn glycero 3 phosphocholine + H_H + Phosphatidylglycerol_C38H72O10P → acyl phosphatidylglycerol + sn Glycero 3 phosphocholine  (cytosol)
   Genes: pldB2 or tesA

140. Phosphatidylserine_decarboxylase
   H_H + Phosphatidylserine_C38H71NO10P → CO2_CO2 + Phosphatidylethanolamine_C37H72NO8P  (cytosol)
   Genes: psd

141. Phospholipase A (phosphatidylethanolamine)
   H2O_H2O + Phosphatidylethanolamine_C37H72NO8P → 2 Acyl sn glycero 3 phosphoethanolamine + 0.208 Heptadecanoic acid cyclopentane + 0.006 Dodecanoic acid + 2 H_H + 0.292 Hexadecanoate n C160 + 0.333 Hexadecenoate n C161 + 0.011 octadecanoate n C180 + 0.123 octadecenoate n C181 + 0.027 tetradecanoate n C140  (cytosol)
   Genes: pldA

142. Lysophospholipase L (acyl glycerophosphoethanolamine)
   2 Acyl sn glycero 3 phosphoethanolamine + H2O_H2O → 0.208 Heptadecanoic acid cyclopentane + 0.006 Dodecanoic acid + sn Glycero 3 phosphoethanolamine + H_H + 0.292 Hexadecanoate n C160 + 0.333 Hexadecenoate n C161 + 0.011 octadecanoate n C180 + 0.123 octadecenoate n C181 + 0.027 tetradecanoate n C140  (cytosol)
   Genes: pldB2 or tesA

143. Fatty acid oxidation (n C12:0)
   ATP_C10H12N5O13P3 + 6 CoA + Dodecanoic acid + 5 FAD + 5 H2O_H2O + 5 NAD+ → 6 Acetyl CoA + AMP_C10H12N5O7P + 5 FADH2 + 5 H_H + 5 Nicotinamide adenine dinucleotide reduced + Diphosphate_HO7P2  (cytosol)
   Genes: (fAA1 and fadA and fadB and fadE) or (fAA1 and fadA and fadJ and fadE) or (fAA1 and fadI and fadB and fadE) or (fAA1 and fadI and fadJ and fadE) or (fadD and fadA and fadB and fadE) or (fadD and fadA and fadJ and fadE) or (fadD and fadI and fadB and fadE) or (fadD and fadI and fadJ and fadE)

144. Acetyl CoA:alkane alpha,omega diamine N acetyltransferase
   Acetyl CoA + Putrescine_C4H14N2 → N Acetylputrescine + CoA + H_H  (cytosol)
   Genes: speG

145. L erythro 4 Hydroxyglutamate:NAD+ oxidoreductase
   L erythro 4 Hydroxyglutamate + 4 H_H + NAD+ ⇌ L 4 Hydroxyglutamate semialdehyde + H2O_H2O + Nicotinamide adenine dinucleotide reduced  (cytosol)
   Genes: putA

146. 2',3' Cyclic CMP 3' nucleotidohydrolase
   2 3 Cyclic CMP + H2O_H2O → 3 CMP + H_H  (cytosol)
   Genes: cpdB

147. pyruvate_kinase
   dGDP_C10H12N5O10P2 + H_H + Phosphoenolpyruvate_C3H2O6P → dGTP_C10H12N5O13P3 + Pyruvate_C3H3O3  (cytosol)
   Genes: pykA or pykF

148. pyruvate_kinase
   GDP_C10H12N5O11P2 + H_H + Phosphoenolpyruvate_C3H2O6P → GTP_C10H12N5O14P3 + Pyruvate_C3H3O3  (cytosol)
   Genes: pykA or pykF

149. GTP pyrophosphate lyase (cyclizing)
   GTP_C10H12N5O14P3 → 3 5 Cyclic GMP + Diphosphate_HO7P2  (cytosol)
   Genes: cyaB

150. Guanosine 3',5' cyclic phosphate 5' nucleotidohydrolase
   3 5 Cyclic GMP + H2O_H2O → GMP_C10H12N5O8P  (cytosol)
   Genes: YP2500

151. ATP:GTP 3' pyrophosphotransferase
   ATP_C10H12N5O13P3 + GTP_C10H12N5O14P3 → AMP_C10H12N5O7P + Guanosine 5 triphosphate 3 diphosphate + H_H  (cytosol)
   Genes: relA

152. pyruvate_kinase
   H_H + Phosphoenolpyruvate_C3H2O6P + UDP_C9H11N2O12P2 → Pyruvate_C3H3O3 + UTP_C9H11N2O15P3  (cytosol)
   Genes: pykA or pykF

153. pyruvate_kinase
   H_H + IDP_C10H11N4O11P2 + Phosphoenolpyruvate_C3H2O6P → ITP_C10H11N4O14P3 + Pyruvate_C3H3O3  (cytosol)
   Genes: pykA or pykF

154. pyruvate_kinase
   dADP_C10H12N5O9P2 + H_H + Phosphoenolpyruvate_C3H2O6P → dATP_C10H12N5O12P3 + Pyruvate_C3H3O3  (cytosol)
   Genes: pykA or pykF